Regulator: AGRN
Type: protein
Organism: Homo sapiens
Identifier: O00468
Protein name: Agrin

Targets:
AGRN up-regulates the activity of CHRNB3 by binding. PMID 14502292
AGRN up-regulates the activity of LRP4 by binding. PMID 23458718